Glycosaminoglycans
Bos taurus, Comparative Toxicogenomics Database, MeSH D006025

Glycosaminoglycans results in increased activity of protein:
- FGF2 (PMID 12659634)
